Automatic matches of the figure's words to Homo sapiens gene names (unchecked): MTR, BHMT, MTOR

Caption: Tumor microenvironment-induced T cell stemness. (A) High K+ levels in the tumor microenvironment promote T cell stemness. High K+ leads to an increase in AcCoA within mitochondria while decreasing it in the nucleus, inducing autophagy and histone hypoacetylation. These alterations in gene expression reduce T cell differentiation into effector T cells by inhibiting the TCR signaling pathway. The inhibition of TCR by high K+ primarily occurs through reduced phosphorylation of Akt-targeted serine/threonine residues upon TCR activation. (B) Elevated lactate in the tumor microenvironment induces T cell stemness by increasing acetylation levels at the H3K27 locus within the TCF-1 gene during CD8+ T cell differentiation. This elevated acetylation preserves cellular stemness. (C) T cell stemness induced by high H+ levels in the tumor microenvironment. Elevated FAO results in increased AcCoA levels, leading to TCR inhibition, reduced T cell activation, and inhibition of methionine synthase MTR, thereby decreasing methionine synthesis. This reduction further lowers the synthesis of SAM and S-adenosylhomocysteine (SAH). SAM is a critical methyl donor for DNA and histone methylation reactions. The decreased methylation levels, particularly the histone marker H3K27me3, enhance TCF-1 expression.
Paper: Metabolic reprogramming in the tumor microenvironment: unleashing T cell stemness for enhanced cancer immunotherapy. Youhan Liu, et al. Front Pharmacol. 2023;14:1327717. PMC10758489, F1
Pathway figure: Metabolic reprogramming in the tumor microenvironment: unleashing T cell stemness for enhanced cancer immunotherapy
